8 reactions in ModelSEED biochemistry, ordered through shared intermediates.

1. H2O + GTP => Formate + H+ + 7,8-Dihydroneopterin 3'-triphosphate
  GTP 7,8-8,9-dihydrolase, rxn00299; EC 3.5.4.16
2. 7,8-Dihydroneopterin 3'-triphosphate <=> Triphosphate + 6-Pyruvoyltetrahydropterin
  2-amino-4-hydroxy-6-(erythro-1,2,3-trihydroxypropyl) dihydropteridine triphosphate lyase, rxn02986; EC 4.2.3.12
3. H2O + Oxidized glutathione + Pyrimidodiazepine <=> 2 GSH + 6-Pyruvoyltetrahydropterin
  pyrimidodiazepine:glutathione-disulfide oxidoreductase, rxn02800; EC 1.5.4.1; dG'0 11.5 +/- 0.7 kcal/mol (eQuilibrator)
4. H2O + Oxidized glutathione + Pyrimidodiazepines <=> 2 GSH + 6-Pyruvoyltetrahydropterin
  pyrimidodiazepine synthase, rxn17249; EC 1.5.4.1; dG'0 11.5 +/- 0.7 kcal/mol (eQuilibrator)
5. Pyrimidodiazepine + 7,8-dihydropterin <=> H2O + drosopterin
  unnamed reaction, rxn41599
6. 7,8-dihydropterin => 6-Pyruvoyltetrahydropterin
  unnamed reaction, rxn45027
7. H2O + 7,8-dihydropterin => NH3 + 7,8-dihydrolumazine
  dihydropterin deaminase, rxn47248
8. H+ + Pyrimidodiazepine + 7,8-dihydrolumazine <=> H2O + aurodrosopterin
  unnamed reaction, rxn43892

The MetaCyc pathway above is drosopterin and aurodrosopterin biosynthesis.
Classes: Other Biosynthesis